Pdk1 (pyruvate dehydrogenase kinase, isoenzyme 1)
Mus musculus, PhosphoSitePlus kinase-substrate dataset

Notation: residue and position, then seven residues on each side, with modifiable residues in lower case

Substrates (1):
- Pdha1 (pyruvate dehydrogenase E1 alpha 1): S293 TYRyHGHsMsDPGVs in E1_dh (in vivo, human kinase); S232 NRyGMGtsVERAAAS in E1_dh (in vivo, human kinase)
